2-Oxo-glutaric acid + L-Cysteic acid = L-Glutamic acid + 3-Sulfo-pyruvic acid ( Methionine and Cysteine metabolism )

Organism: Homo sapiens
Source: INOH (Pathway Commons 12) MI0029607

Steps:

1. Transference
Equation: L-Cysteic acid + 2-Oxo-glutaric acid <=> 3-Sulfo-pyruvic acid + L-Glutamic acid
Location: cell
Catalysed by: GOT1 | GOT2

Participating genes (2): GOT1, GOT2